Organism: Homo sapiens

Regulation collected from pathway and interaction resources:
1. FOXP3 (Forkhead box protein P3) regulates transcription of [this gene product] [HTRIdb; PMID 20554955]

Target: NKAPP1
Identifier: Q8N9T2
Protein name: Putative uncharacterized protein CXorf42